anthracene
Homo sapiens, Comparative Toxicogenomics Database, MeSH C034020

Anthracene results in increased activity of protein:
- CYP1A1, CYP1A2 (PMID 19362136)
- AHR (PMID 17665671)
- NR1I3 (PMID 28927721)

Anthracene results in increased expression of protein:
- CASP3, CCND1, CDK2, CYP19A1 (PMID 28803881)

Anthracene results in increased expression of mRNA:
- CYP1A1, CYP1B1 (PMID 21668866)
- CXCL8 (PMID 18434080)

Anthracene affects the expression of protein:
- ACP2, BAX (PMID 28803881)

Anthracene affects the localization of protein:
- AHR (PMID 19362136)

Anthracene results in decreased expression of protein:
- CCNA2 (PMID 28803881)

Anthracene binds to protein:
- CYP1A2 (PMID 32278787)

Interactions in context:
- [naphthalene co-treated with anthracene co-treated with phenanthrene co-treated with pyrene] affects the expression of ACP2 protein (PMID 28803881)
- 2-oxohexyl isothiocyanate inhibits the reaction [anthracene affects the localization of AHR protein] (PMID 19362136)
- [acenaphthene co-treated with anthracene co-treated with 1,12-benzoperylene co-treated with 1,2,5,6-dibenzanthracene co-treated with fluorene co-treated with naphthalene co-treated with phenanthrene] results in increased activity of AHR protein (PMID 17665671)
- AHR protein affects the reaction [[naphthalene co-treated with phenanthrene co-treated with anthracene co-treated with fluoranthene co-treated with pyrene] results in decreased expression of AR protein] (PMID 30980910)
- AHR protein affects the reaction [[naphthalene co-treated with phenanthrene co-treated with anthracene co-treated with fluoranthene co-treated with pyrene] results in increased expression of ESR1 protein] (PMID 30980910)
- AHRR protein affects the reaction [[naphthalene co-treated with phenanthrene co-treated with anthracene co-treated with fluoranthene co-treated with pyrene] results in decreased expression of AHR protein] (PMID 30980910)
- alyssin inhibits the reaction [anthracene affects the localization of AHR protein] (PMID 19362136)
- [naphthalene co-treated with phenanthrene co-treated with anthracene co-treated with fluoranthene co-treated with pyrene] results in decreased expression of AHR protein (PMID 28710019, 30980910)
- sulforaphane affects the reaction [anthracene affects the localization of AHR protein] (PMID 19362136)
- AHRR protein affects the reaction [[naphthalene co-treated with phenanthrene co-treated with anthracene co-treated with fluoranthene co-treated with pyrene] results in decreased expression of CYP1A1 protein] (PMID 30980910)
- [naphthalene co-treated with phenanthrene co-treated with anthracene co-treated with fluoranthene co-treated with pyrene] results in decreased expression of AHRR protein (PMID 28710019)
- anthracene inhibits the reaction [Androgens results in increased activity of AR protein] (PMID 28377212)
- anthracene inhibits the reaction [Metribolone results in increased activity of AR protein] (PMID 18324785)
- [naphthalene co-treated with phenanthrene co-treated with anthracene co-treated with fluoranthene co-treated with pyrene] results in decreased expression of AR protein (PMID 30980910)
- [naphthalene co-treated with phenanthrene co-treated with anthracene co-treated with fluoranthene co-treated with pyrene] affects the expression of ARNT protein (PMID 28710019)
- [naphthalene co-treated with phenanthrene co-treated with anthracene co-treated with fluoranthene co-treated with pyrene] results in decreased expression of ARNT mRNA (PMID 28710019)
- [naphthalene co-treated with phenanthrene co-treated with anthracene co-treated with fluoranthene co-treated with pyrene] results in increased expression of ARNT mRNA (PMID 28710019)
- [naphthalene co-treated with anthracene co-treated with phenanthrene co-treated with pyrene] affects the expression of BAX protein (PMID 28803881)
- [naphthalene co-treated with anthracene co-treated with phenanthrene co-treated with pyrene] results in increased expression of CASP3 protein (PMID 28803881)
- [naphthalene co-treated with anthracene co-treated with phenanthrene co-treated with pyrene] results in decreased expression of CCNA2 protein (PMID 28803881)
- [naphthalene co-treated with anthracene co-treated with phenanthrene co-treated with pyrene] results in increased expression of CCND1 protein (PMID 28803881)
- [naphthalene co-treated with anthracene co-treated with phenanthrene co-treated with pyrene] results in increased expression of CDK2 protein (PMID 28803881)
- [naphthalene co-treated with phenanthrene co-treated with anthracene co-treated with fluoranthene co-treated with pyrene] affects the expression of COMT mRNA (PMID 28710019)
- [naphthalene co-treated with phenanthrene co-treated with anthracene co-treated with fluoranthene co-treated with pyrene] results in increased expression of and affects the activity of COMT protein (PMID 28710019)
- TNF protein promotes the reaction [anthracene results in increased expression of CXCL8 mRNA] (PMID 18434080)
- [naphthalene co-treated with anthracene co-treated with phenanthrene co-treated with pyrene] affects the expression of CYP19A1 protein (PMID 28803881)
- alyssin inhibits the reaction [anthracene results in increased activity of CYP1A1 protein] (PMID 19362136)
- [naphthalene co-treated with phenanthrene co-treated with anthracene co-treated with fluoranthene co-treated with pyrene] affects the expression of CYP1A1 mRNA (PMID 28710019)
- [naphthalene co-treated with phenanthrene co-treated with anthracene co-treated with fluoranthene co-treated with pyrene] affects the expression of CYP1A1 protein (PMID 28710019)
- [naphthalene co-treated with phenanthrene co-treated with anthracene co-treated with fluoranthene co-treated with pyrene] results in decreased expression of CYP1A1 protein (PMID 30980910)
- sulforaphane inhibits the reaction [anthracene results in increased activity of CYP1A1 protein] (PMID 19362136)
- alyssin inhibits the reaction [anthracene results in increased activity of CYP1A2 protein] (PMID 19362136)
- sulforaphane inhibits the reaction [anthracene results in increased activity of CYP1A2 protein] (PMID 19362136)
- [naphthalene co-treated with phenanthrene co-treated with anthracene co-treated with fluoranthene co-treated with pyrene] results in increased expression of ESR1 protein (PMID 30980910)
- [naphthalene co-treated with phenanthrene co-treated with anthracene co-treated with fluoranthene co-treated with pyrene] results in increased expression of NFKB2 protein (PMID 30980910)

Effects on cell and tissue processes:
- [naphthalene co-treated with phenanthrene co-treated with anthracene co-treated with fluoranthene co-treated with pyrene] results in increased acid phosphatase activity, in Granulosa Cells, Cell Line, Transformed (PMID 28710019)
- [naphthalene co-treated with phenanthrene co-treated with anthracene co-treated with fluoranthene co-treated with pyrene] results in increased acid phosphatase activity, in Granulosa Cells, Cell Line, Tumor (PMID 28710019)
- [naphthalene co-treated with phenanthrene co-treated with anthracene co-treated with fluoranthene co-treated with pyrene] results in increased cell population proliferation, in Granulosa Cells, Cell Line, Transformed (PMID 28710019)
- [naphthalene co-treated with anthracene co-treated with phenanthrene co-treated with pyrene] results in increased negative regulation of estradiol secretion, in Placenta, Cell Line, Tumor (PMID 28803881)
- anthracene results in increased positive regulation of cellular metabolic process, in Placenta, Cell Line, Tumor (PMID 28803881)
- [naphthalene co-treated with anthracene co-treated with phenanthrene co-treated with pyrene] affects positive regulation of cellular metabolic process, in Placenta, Cell Line, Tumor (PMID 28803881)
